Pathway figure: Role of Alpha-enolase (ENO1) in regulating stemness in gastric cancer (GC)
Paper: Alpha-enolase influences ATP pool of cytoplasm and lactate homeostasis by regulating glycolysis in gastric cancer. Xiong Shu, et al. Signal Transduct Target Ther. 2025;10(NA). PMC12575808, F6

Caption: Schematic model of the role of α-enolase (ENO1) in regulating stemness in gastric cancer (GC). Mechanism by which ENO1 promotes gastric cancer stemness and progression by regulating glycolytic metabolites, modulating the ATP pool and lactate homeostasis, and synergistically activating the PI3K/AKT pathway
